A compound

Properties
- Formula: C10H14N2
- Exact mass: 162.1157
- Mol weight: 162.23

Reactions
- this compound + CO2 <=> Piperideine + Nicotinate (R05128)
- this compound <=> Anatalline (R06743)

Pathways
- Tropane, piperidine and pyridine alkaloid biosynthesis (map00960)
- Biosynthesis of alkaloids derived from ornithine, lysine and nicotinic acid (map01064)
- Biosynthesis of secondary metabolites (map01110)

Classification
- Phytochemical compounds > Alkaloids > Alkaloids derived from nicotinic acid > Pyridine alkaloids

Name of this compound: Anabasine
KEGG compound C06180

Cross-references
- CAS: 13078-04-1
- PubChem: 8431
- ChEBI: 28986
- KNApSAcK: C00002015
- J-GLOBAL: J540.732J
